Jade2 (MGI:MGI:1924151)
GO-CAM causal activity model. Organism: Mus musculus.

Annotated activities:
- Jade2 acts causally upstream of or within positive regulation of neurogenesis [mutant phenotype: PMID 25018020]
- Jade2 acts causally upstream of or within protein polyubiquitination [direct assay: PMID 25018020]
- Jade2 acts causally upstream of or within neuron projection extension [genetic interaction: PMID 25018020]
- Jade2 acts causally upstream of or within protein autoubiquitination [direct assay: PMID 25018020]
- Jade2 acts causally upstream of or within regulation of neurogenesis [genetic interaction: PMID 25018020]
- Jade2 has protein binding; input Kdm1a [physical interaction: PMID 25018020]
- Jade2 has ubiquitin protein ligase activity [direct assay: PMID 25018020]